dab2 (ZFIN:ZDB-GENE-040303-1)
Organism: Danio rerio
Type: Gene Ontology causal activity model

Annotated activities:
- dab2 acts causally upstream of or within Notch signaling pathway [PMID 16999953]
- dab2 acts causally upstream of or within regulation of cardiac muscle cell differentiation [PMID 26755607]
- dab2 acts causally upstream of or within vasculature development [PMID 22898784]
- dab2 acts causally upstream of or within negative regulation of canonical Wnt signaling pathway [PMID 26755607]
- dab2 acts causally upstream of or within receptor-mediated endocytosis [PMID 16638803]
- dab2 acts causally upstream of or within regulation of BMP signaling pathway [PMID 22898784]
- dab2 acts causally upstream of or within angiogenesis [PMID 22898784]